One subsystem of hanpo-GEM, a genome-scale metabolic model of Ogataea polymorpha: 16 reactions and 1 gene.

reaction | equation | compartment | EC | gene rule | PMID
PI 4,5-P2 phospholipase C (1-16:0, 2-16:1), cytoplasm | H2O + 1-phosphatidyl-1D-myo-inositol 4,5-bisphosphate (1-16:0, 2-16:1) → H+ + diglyceride (1-16:0, 2-16:1) + 1D-myo-inositol 1,4,5-trisphosphate | cytoplasm | 3.1.4.11 | Hanpo2_101240 | 17382260
PI 4,5-P2 phospholipase C (1-16:1, 2-16:1), cytoplasm | H2O + 1-phosphatidyl-1D-myo-inositol 4,5-bisphosphate (1-16:1, 2-16:1) → H+ + 1D-myo-inositol 1,4,5-trisphosphate + diglyceride (1-16:1, 2-16:1) | cytoplasm | 3.1.4.11 | Hanpo2_101240 | 17382260
PI 4,5-P2 phospholipase C (1-18:0, 2-16:1), cytoplasm | H2O + 1-phosphatidyl-1D-myo-inositol 4,5-bisphosphate (1-18:0, 2-16:1) → H+ + 1D-myo-inositol 1,4,5-trisphosphate + diglyceride (1-18:0, 2-16:1) | cytoplasm | 3.1.4.11 | Hanpo2_101240 | 17382260
PI 4,5-P2 phospholipase C (1-18:1, 2-16:1), cytoplasm | H2O + 1-phosphatidyl-1D-myo-inositol 4,5-bisphosphate (1-18:1, 2-16:1) → H+ + 1D-myo-inositol 1,4,5-trisphosphate + diglyceride (1-18:1, 2-16:1) | cytoplasm | 3.1.4.11 | Hanpo2_101240 | 17382260
PI 4,5-P2 phospholipase C (1-16:0, 2-18:1), cytoplasm | H2O + 1-phosphatidyl-1D-myo-inositol 4,5-bisphosphate (1-16:0, 2-18:1) → H+ + 1D-myo-inositol 1,4,5-trisphosphate + diglyceride (1-16:0, 2-18:1) | cytoplasm | 3.1.4.11 | Hanpo2_101240 | 17382260
PI 4,5-P2 phospholipase C (1-16:1, 2-18:1), cytoplasm | H2O + 1-phosphatidyl-1D-myo-inositol 4,5-bisphosphate (1-16:1, 2-18:1) → H+ + 1D-myo-inositol 1,4,5-trisphosphate + diglyceride (1-16:1, 2-18:1) | cytoplasm | 3.1.4.11 | Hanpo2_101240 | 17382260
PI 4,5-P2 phospholipase C (1-18:0, 2-18:1), cytoplasm | H2O + 1-phosphatidyl-1D-myo-inositol 4,5-bisphosphate (1-18:0, 2-18:1) → H+ + 1D-myo-inositol 1,4,5-trisphosphate + diglyceride (1-18:0, 2-18:1) | cytoplasm | 3.1.4.11 | Hanpo2_101240 | 17382260
PI 4,5-P2 phospholipase C (1-18:1, 2-18:1), cytoplasm | H2O + 1-phosphatidyl-1D-myo-inositol 4,5-bisphosphate (1-18:1, 2-18:1) → H+ + 1D-myo-inositol 1,4,5-trisphosphate + diglyceride (1-18:1, 2-18:1) | cytoplasm | 3.1.4.11 | Hanpo2_101240 | 17382260
PI 4,5-P2 phospholipase C (1-16:0, 2-16:1), nucleus | H2O + 1-phosphatidyl-1D-myo-inositol 4,5-bisphosphate (1-16:0, 2-16:1) → 1D-myo-inositol 1,4,5-trisphosphate + H+ + diglyceride (1-16:0, 2-16:1) | nucleus | 3.1.4.11 | Hanpo2_101240 | 17382260
PI 4,5-P2 phospholipase C (1-16:1, 2-16:1), nucleus | H2O + 1-phosphatidyl-1D-myo-inositol 4,5-bisphosphate (1-16:1, 2-16:1) → 1D-myo-inositol 1,4,5-trisphosphate + H+ + diglyceride (1-16:1, 2-16:1) | nucleus | 3.1.4.11 | Hanpo2_101240 | 17382260
PI 4,5-P2 phospholipase C (1-18:0, 2-16:1), nucleus | H2O + 1-phosphatidyl-1D-myo-inositol 4,5-bisphosphate (1-18:0, 2-16:1) → 1D-myo-inositol 1,4,5-trisphosphate + H+ + diglyceride (1-18:0, 2-16:1) | nucleus | 3.1.4.11 | Hanpo2_101240 | 17382260
PI 4,5-P2 phospholipase C (1-18:1, 2-16:1), nucleus | H2O + 1-phosphatidyl-1D-myo-inositol 4,5-bisphosphate (1-18:1, 2-16:1) → 1D-myo-inositol 1,4,5-trisphosphate + H+ + diglyceride (1-18:1, 2-16:1) | nucleus | 3.1.4.11 | Hanpo2_101240 | 17382260
PI 4,5-P2 phospholipase C (1-16:0, 2-18:1), nucleus | H2O + 1-phosphatidyl-1D-myo-inositol 4,5-bisphosphate (1-16:0, 2-18:1) → 1D-myo-inositol 1,4,5-trisphosphate + H+ + diglyceride (1-16:0, 2-18:1) | nucleus | 3.1.4.11 | Hanpo2_101240 | 17382260
PI 4,5-P2 phospholipase C (1-16:1, 2-18:1), nucleus | H2O + 1-phosphatidyl-1D-myo-inositol 4,5-bisphosphate (1-16:1, 2-18:1) → 1D-myo-inositol 1,4,5-trisphosphate + H+ + diglyceride (1-16:1, 2-18:1) | nucleus | 3.1.4.11 | Hanpo2_101240 | 17382260
PI 4,5-P2 phospholipase C (1-18:0, 2-18:1), nucleus | H2O + 1-phosphatidyl-1D-myo-inositol 4,5-bisphosphate (1-18:0, 2-18:1) → 1D-myo-inositol 1,4,5-trisphosphate + H+ + diglyceride (1-18:0, 2-18:1) | nucleus | 3.1.4.11 | Hanpo2_101240 | 17382260
PI 4,5-P2 phospholipase C (1-18:1, 2-18:1), nucleus | H2O + 1-phosphatidyl-1D-myo-inositol 4,5-bisphosphate (1-18:1, 2-18:1) → 1D-myo-inositol 1,4,5-trisphosphate + H+ + diglyceride (1-18:1, 2-18:1) | nucleus | 3.1.4.11 | Hanpo2_101240 | 17382260

Subsystem: AGE-RAGE signaling pathway in diabetic complications